Putative Transporters in Salmonella enterica subsp. enterica serovar Typhimurium str. LT2
Subsystem of OptFlux repository model iRR1083, a genome-scale metabolic model of Salmonella enterica subsp. enterica serovar Typhimurium str. LT2. It holds 8 reactions and 7 genes.

1. adenine transport via proton symport reversible (ADEt2)
   Adenine [extra_organism] + H [extra_organism] ⇌ Adenine [cytosol] + H [cytosol]
   Genes: yicE [STM3747]

2. glucarate transport inout via proton symport (GLCRt6)
   D Glucarate [extra_organism] + H [extra_organism] ⇌ D Glucarate [cytosol] + H [cytosol]
   Genes: gudT [STM2962]

3. glycine betaine transport via ABC system (GLYBabc)
   ATP [cytosol] + H2O [cytosol] + Glycine betaine [extra_organism] → ADP [cytosol] + Glycine betaine [cytosol] + H [cytosol] + Phosphate [cytosol]
   Genes: proV [STM2809] and proW [STM2810] and proX [STM2811]

4. guanine transport in via proton symport (GUAt2)
   Guanine [extra_organism] + H [extra_organism] → Guanine [cytosol] + H [cytosol]
   Genes: yicE [STM3747]

5. 3 phenylpropionate transport via proton symport reversible (PPPNt2)
   H [extra_organism] + Phenylpropanoate [extra_organism] ⇌ H [cytosol] + Phenylpropanoate [cytosol]
   Genes: hcaT [STM2554]

6. phosphoenolpyruvate synthase (PPS), EC 2.7.9.2
   ATP + H2O + Pyruvate → AMP + 2 H + Phosphoenolpyruvate + Phosphate  (cytosol)
   Genes: pps [STM1349]

7. L proline transport via ABC system (PROabc)
   ATP [cytosol] + H2O [cytosol] + L Proline [extra_organism] → ADP [cytosol] + H [cytosol] + Phosphate [cytosol] + L Proline [cytosol]
   Genes: proV [STM2809] and proW [STM2810] and proX [STM2811]

8. xanthine transport in via proton symport (XANt2)
   H [extra_organism] + Xanthine [extra_organism] → H [cytosol] + Xanthine [cytosol]
   Genes: yicE [STM3747]

Genes: yicE, gudT, proV, proW, proX, hcaT, pps